A compound

Properties
- Formula: C19H6Br8O5S
- Exact mass: 977.3403
- Mol weight: 985.5449

Classification
- Risk category of Japanese OTC drugs > Second-class OTC drugs > Not used for human > Vitro diagnostics listed below > ------  Urine protein kit (OTC)

The compound described above: Tetrabromophenol blue
KEGG compound C20588

Cross-references
- CAS: 4430-25-5
- PubChem: 172232325
- ChEBI: 176933
